Reaction: 4-deoxy-beta-D-gluc-4-enuronosyl-(1->3)-N-acetyl-D-galactosamine 4-sulfate = Dermatan-Sulfate
Not balanced or not checked.

The same reaction in each source database:
- ModelSEED: Dermatan-Sulfate = 4-Deoxy-beta-D-gluc-4-enuronosyl-(1,3)-N-acetyl-D-galactosamine 4-sulfate

Names: chondroitin ABC eliminase (ambiguous); ChS ABC lyase (ambiguous); ChS ABC lyase I; RXN-11617.c; chondroitin ABC lyase (ambiguous); chondroitin sulfate ABC endoeliminase; chondroitin sulfate ABC endolyase; chondroitin sulfate ABC lyase (ambiguous); chondroitin-sulfate-ABC endolyase; chondroitinase (ambiguous); chondroitinase ABC (ambiguous); chondroitin B lyase
EC numbers: 4.2.2.19 (chondroitin B lyase); 4.2.2.20 (chondroitin-sulfate-ABC endolyase)
Source identifiers: ModelSEED rxn18948
MetaNetX MNXR175217
